A KEGG ortholog group

## Pathways
ABC transporters (map02010)

## Functional classification
KEGG Orthology (KO) > Brite Hierarchies > Protein families: signaling and cellular processes > Transporters
Transporters > ABC transporters, prokaryotic type > Saccharide, polyol, and lipid transporters > N-Acetylglucosamine transporter

Name of this ortholog: N-acetylglucosamine transport system permease protein
KEGG ortholog K10201
Symbol: ngcF

## Cross-references
COG: COG1175
TC: 3.A.1.1.18

## References
Schneider E. ABC transporters catalyzing carbohydrate uptake. Res Microbiol 152:303-10 (2001) doi:10.1016/S0923-2508(01)01201-3
Xiao X et al. The novel Streptomyces olivaceoviridis ABC transporter Ngc mediates uptake of N-acetylglucosamine and N,N'-diacetylchitobiose. Mol Genet Genomics 267:429-39 (2002) doi:10.1007/s00438-002-0640-2
Bertram R et al. In silico and transcriptional analysis of carbohydrate uptake systems of Streptomyces coelicolor A3(2). J Bacteriol 186:1362-73 (2004) doi:10.1128/JB.186.5.1362-1373.2004
